RHEA:24020: argininosuccinate lyase (part 2 of 3)

Enzyme classification: EC 4.3.2.1, argininosuccinate lyase
Equation: 2-(N(omega)-L-arginino)succinate = fumarate + L-arginine
Left side:
- 2-(N(omega)-L-arginino)succinate [(Nω-L-arginino)succinate(1−)]: CHEBI:57472; formula C10H17N4O6, charge -1; SMILES [NH2+]=C(NCCC[C@H]([NH3+])C(=O)[O-])NC(CC(=O)[O-])C(=O)[O-]
Right side:
- fumarate [fumarate(2−)]: CHEBI:29806; formula C4H2O4, charge -2; SMILES O=C([O-])/C=C/C(=O)[O-]
- L-arginine [L-argininium(1+)]: CHEBI:32682; formula C6H15N4O2, charge 1; SMILES NC(=[NH2+])NCCC[C@H]([NH3+])C(=O)[O-]
Reaction SMILES (left to right): [NH2+]=C(NCCC[C@H]([NH3+])C(=O)[O-])NC(CC(=O)[O-])C(=O)[O-]>>O=C([O-])/C=C/C(=O)[O-].NC(=[NH2+])NCCC[C@H]([NH3+])C(=O)[O-]
Status: approved, chemically balanced.
Gene Ontology function: GO:0004056 argininosuccinate lyase activity
Cross-references: Reactome R-HSA-70573.5; EcoCyc ARGSUCCINLYA-RXN; MetaCyc ARGSUCCINLYA-RXN; KEGG R01086

- Escherichia coli O127:H6 (strain E2348/69 / EPEC): argH, Argininosuccinate lyase (B7UNT6; by sequence model)
- Escherichia coli O139:H28 (strain E24377A / ETEC): argH, Argininosuccinate lyase (A7ZUH8; by sequence model)
- Escherichia coli O157:H7: argH, Argininosuccinate lyase (Q8X730; by sequence model)
- Escherichia coli O157:H7 (strain EC4115 / EHEC): argH, Argininosuccinate lyase (B5Z062; by sequence model)
- Escherichia coli O17:K52:H18 (strain UMN026 / ExPEC): argH, Argininosuccinate lyase (B7NFR0; by sequence model)
- Escherichia coli O1:K1 / APEC: argH, Argininosuccinate lyase (A1AID8; by sequence model)
- Escherichia coli O45:K1 (strain S88 / ExPEC): argH, Argininosuccinate lyase (B7MI96; by sequence model)
- Escherichia coli O6:H1 (strain CFT073 / ATCC 700928 / UPEC): argH, Argininosuccinate lyase (Q8FB96; by sequence model)
- Escherichia coli O6:K15:H31 (strain 536 / UPEC): argH, Argininosuccinate lyase (Q0TAA0; by sequence model)
- Escherichia coli O7:K1 (strain IAI39 / ExPEC): argH, Argininosuccinate lyase (B7NU40; by sequence model)
- Escherichia coli O8 (strain IAI1): argH, Argininosuccinate lyase (B7M714; by sequence model)
- Escherichia coli O81 (strain ED1a): argH, Argininosuccinate lyase (B7MR51; by sequence model)
- Escherichia coli O9:H4 (strain HS): argH, Argininosuccinate lyase (A8A768; by sequence model)
- Escherichia fergusonii (strain ATCC 35469 / DSM 13698 / CCUG 18766 / IAM 14443 / JCM 21226 / LMG 7866 / NBRC 102419 / NCTC 12128 / CDC 0568-73): argH, Argininosuccinate lyase (B7LUN5; by sequence model)
- Exiguobacterium artemiae (strain DSM 17290 / CCUG 55495 / CIP 109462 / JCM 13490 / 255-15) (Exiguobacterium sibiricum): argH, Argininosuccinate lyase (B1YJ36; by sequence model)
- Exiguobacterium sp. (strain ATCC BAA-1283 / AT1b): argH, Argininosuccinate lyase (C4L2P3; by sequence model)
- Frankia casuarinae (strain DSM 45818 / CECT 9043 / HFP020203 / CcI3): argH, Argininosuccinate lyase (Q2J867; by sequence model)
- Gallus gallus (Chicken): ASL2, Argininosuccinate lyase (P05083)
- Geobacillus kaustophilus (strain HTA426): argH, Argininosuccinate lyase (Q5KW95; by sequence model)
- Geobacillus sp. (strain WCH70): argH, Argininosuccinate lyase (C5D678; by sequence model)
- Geobacillus thermodenitrificans (strain NG80-2): argH, Argininosuccinate lyase (A4IRS2; by sequence model)
- Geobacter metallireducens (strain ATCC 53774 / DSM 7210 / GS-15): argH, Argininosuccinate lyase (Q39Z69; by sequence model)
- Geobacter sp. (strain M21): argH, Argininosuccinate lyase (C6E6Y9; by sequence model)
- Geobacter sulfurreducens (strain ATCC 51573 / DSM 12127 / PCA): argH, Argininosuccinate lyase (Q74GT9; by sequence model)
- Geotalea daltonii (strain DSM 22248 / JCM 15807 / FRC-32) (Geobacter daltonii): argH, Argininosuccinate lyase (B9M377; by sequence model)
- Geotalea uraniireducens (strain Rf4) (Geobacter uraniireducens): argH, Argininosuccinate lyase (A5GDA7; by sequence model)
- Gillisella ampelina (strain ATCC BAA-846 / DSM 112012 / S4) (Agrobacterium vitis): argH, Argininosuccinate lyase (B9JTJ2; by sequence model)
- Glaesserella parasuis serovar 5 (strain SH0165) (Haemophilus parasuis): argH, Argininosuccinate lyase (B8F531; by sequence model)
- Gloeobacter violaceus (strain ATCC 29082 / PCC 7421): argH, Argininosuccinate lyase (Q7NLS0; by sequence model)
- Gloeothece citriformis (strain PCC 7424) (Cyanothece sp. (strain PCC 7424)): argH, Argininosuccinate lyase (B7K8U6; by sequence model)
- Gluconacetobacter diazotrophicus (strain ATCC 49037 / DSM 5601 / CCUG 37298 / CIP 103539 / LMG 7603 / PAl5): argH, Argininosuccinate lyase (A9HRH6; by sequence model)
- Gluconobacter oxydans (strain 621H) (Gluconobacter suboxydans): argH, Argininosuccinate lyase (Q5FPK5; by sequence model)
- Haemophilus ducreyi (strain 35000HP / ATCC 700724): argH, Argininosuccinate lyase (Q7VME5; by sequence model)
- Haemophilus influenzae (strain 86-028NP): argH, Argininosuccinate lyase (Q4QM89; by sequence model)
- Haemophilus influenzae (strain ATCC 51907 / DSM 11121 / KW20 / Rd): argH, Argininosuccinate lyase (P44314; by sequence model)
- Haemophilus influenzae (strain PittEE): argH, Argininosuccinate lyase (A5UDR3; by sequence model)
- Haemophilus influenzae (strain PittGG): argH, Argininosuccinate lyase (A5UHW3; by sequence model)
- Hahella chejuensis (strain KCTC 2396): argH, Argininosuccinate lyase (Q2SQ67; by sequence model)
- Halalkalibacterium halodurans (strain ATCC BAA-125 / DSM 18197 / FERM 7344 / JCM 9153 / C-125) (Bacillus halodurans): argH, Argininosuccinate lyase (Q9K821; by sequence model)
- Haloarcula marismortui (strain ATCC 43049 / DSM 3752 / JCM 8966 / VKM B-1809) (Halobacterium marismortui): argH, Argininosuccinate lyase (Q5UZ47; by sequence model)
- Halobacterium salinarum (strain ATCC 29341 / DSM 671 / R1): argH, Argininosuccinate lyase (B0R7V5; by sequence model)
- Halobacterium salinarum (strain ATCC 700922 / JCM 11081 / NRC-1) (Halobacterium halobium): argH, Argininosuccinate lyase (Q9HMQ3; by sequence model)
- Halorhodospira halophila (strain DSM 244 / SL1) (Ectothiorhodospira halophila (strain DSM 244 / SL1)): argH, Argininosuccinate lyase (A1WVT8; by sequence model)
- Helicobacter hepaticus (strain ATCC 51449 / 3B1): argH, Argininosuccinate lyase (Q7VFF8; by sequence model)
- Heliobacterium mobile (Heliobacillus mobilis): Argininosuccinate lyase (Q8GDU5; by sequence model)
- Herminiimonas arsenicoxydans: argH, Argininosuccinate lyase (A4G3U8; by sequence model)
- Herpetosiphon aurantiacus (strain ATCC 23779 / DSM 785 / 114-95): argH, Argininosuccinate lyase (A9AWL1; by sequence model)
- Histophilus somni (strain 129Pt) (Haemophilus somnus): argH, Argininosuccinate lyase (Q0I2U1; by sequence model)
- Histophilus somni (strain 2336) (Haemophilus somnus): argH, Argininosuccinate lyase (B0UTI4; by sequence model)
- Hydrogenobaculum sp. (strain Y04AAS1): argH, Argininosuccinate lyase (B4U6T9; by sequence model)
- Hydrogenovibrio crunogenus (strain DSM 25203 / XCL-2) (Thiomicrospira crunogena): argH, Argininosuccinate lyase (Q31JG7; by sequence model)
- Hyphomonas neptunium (strain ATCC 15444): argH, Argininosuccinate lyase (Q0BWK6; by sequence model)
- Jannaschia sp. (strain CCS1): argH, Argininosuccinate lyase (Q28V48; by sequence model)
- Janthinobacterium sp. (strain Marseille) (Minibacterium massiliensis): argH, Argininosuccinate lyase (A6SX31; by sequence model)
- Kineococcus radiotolerans (strain ATCC BAA-149 / DSM 14245 / SRS30216): argH, Argininosuccinate lyase (A6WCT0; by sequence model)
- Klebsiella pneumoniae subsp. pneumoniae (strain ATCC 700721 / MGH 78578): argH, Argininosuccinate lyase (A6TGE4; by sequence model)
- Klebsiella variicola (strain 342) (Klebsiella pneumoniae): argH, Argininosuccinate lyase (B5XZ16; by sequence model)
- Koribacter versatilis (strain Ellin345): argH, Argininosuccinate lyase (Q1IIZ3; by sequence model)
- Lachnoclostridium phytofermentans (strain ATCC 700394 / DSM 18823 / ISDg) (Clostridium phytofermentans): argH, Argininosuccinate lyase (A9KQ51; by sequence model)
- Lachnospira eligens (strain ATCC 27750 / DSM 3376 / VPI C15-48 / C15-B4) (Eubacterium eligens): argH, Argininosuccinate lyase (C4Z0V2; by sequence model)
- Lacticaseibacillus paracasei (strain ATCC 334 / BCRC 17002 / CCUG 31169 / CIP 107868 / KCTC 3260 / NRRL B-441) (Lactobacillus paracasei): argH, Argininosuccinate lyase (Q033U6; by sequence model)
- Lactiplantibacillus plantarum (strain ATCC BAA-793 / NCIMB 8826 / WCFS1) (Lactobacillus plantarum): argH, Argininosuccinate lyase (P59617; by sequence model)
- Lactococcus lactis subsp. cremoris (strain MG1363): argH, Argininosuccinate lyase (A2RHL0; by sequence model)
- Lactococcus lactis subsp. cremoris (strain SK11): argH, Argininosuccinate lyase (Q032X5; by sequence model)
- Lactococcus lactis subsp. lactis (strain IL1403) (Streptococcus lactis): argH, Argininosuccinate lyase (Q9CJ76; by sequence model)
- Laribacter hongkongensis (strain HLHK9): argH, Argininosuccinate lyase (C1D665; by sequence model)
- Lawsonia intracellularis (strain PHE/MN1-00): argH, Argininosuccinate lyase (Q1MQL6; by sequence model)
- Legionella pneumophila (strain Corby): argH, Argininosuccinate lyase (A5IHA2; by sequence model)
- Legionella pneumophila (strain Lens): argH, Argininosuccinate lyase (Q5WZ49; by sequence model)
- Legionella pneumophila (strain Paris): argH, Argininosuccinate lyase (Q5X7P8; by sequence model)
- Legionella pneumophila subsp. pneumophila (strain Philadelphia 1 / ATCC 33152 / DSM 7513): argH, Argininosuccinate lyase (Q5ZY77; by sequence model)
- Leifsonia xyli subsp. xyli (strain CTCB07): argH, Argininosuccinate lyase (Q6AGC8; by sequence model)
- Leptospira biflexa serovar Patoc (strain Patoc 1 / ATCC 23582 / Paris): argH, Argininosuccinate lyase (B0SR12; by sequence model)
- Leptospira biflexa serovar Patoc (strain Patoc 1 / Ames): argH, Argininosuccinate lyase (B0SHK4; by sequence model)
- Leptospira borgpetersenii serovar Hardjo-bovis (strain JB197): argH, Argininosuccinate lyase (Q04RM0; by sequence model)
- Leptospira borgpetersenii serovar Hardjo-bovis (strain L550): argH, Argininosuccinate lyase (Q052A1; by sequence model)
- Leptospira interrogans serogroup Icterohaemorrhagiae serovar Lai (strain 56601): argH, Argininosuccinate lyase (Q8F4G5; by sequence model)
- Leptospira interrogans serogroup Icterohaemorrhagiae serovar copenhageni (strain Fiocruz L1-130): argH, Argininosuccinate lyase (Q72RA8; by sequence model)
- Leptothrix cholodnii (strain ATCC 51168 / LMG 8142 / SP-6) (Leptothrix discophora (strain SP-6)): argH, Argininosuccinate lyase (B1Y070; by sequence model)
- Leuconostoc citreum (strain KM20): argH, Argininosuccinate lyase (B1MZP3; by sequence model)
- Leuconostoc mesenteroides subsp. mesenteroides (strain ATCC 8293 / DSM 20343 / BCRC 11652 / CCM 1803 / JCM 6124 / NCDO 523 / NBRC 100496 / NCIMB 8023 / NCTC 12954 / NRRL B-1118 / 37Y): argH, Argininosuccinate lyase (Q03W71; by sequence model)
- Ligilactobacillus salivarius (strain UCC118) (Lactobacillus salivarius): argH, Argininosuccinate lyase (Q1WV66; by sequence model)
- Limosilactobacillus fermentum (strain NBRC 3956 / LMG 18251) (Lactobacillus fermentum): argH, Argininosuccinate lyase (B2GE78; by sequence model)
- Limosilactobacillus reuteri (strain DSM 20016) (Lactobacillus reuteri): argH, Argininosuccinate lyase (A5VJH2; by sequence model)
- Limosilactobacillus reuteri subsp. reuteri (strain JCM 1112) (Lactobacillus reuteri): argH, Argininosuccinate lyase (B2G6Y7; by sequence model)
- Listeria innocua serovar 6a (strain ATCC BAA-680 / CLIP 11262): argH, Argininosuccinate lyase (Q929S8; by sequence model)
- Listeria monocytogenes serotype 4a (strain HCC23): argH, Argininosuccinate lyase (B8DH27; by sequence model)
- Listeria monocytogenes serotype 4b (strain CLIP80459): argH, Argininosuccinate lyase (C1KX44; by sequence model)
- Listeria monocytogenes serotype 4b (strain F2365): argH, Argininosuccinate lyase (Q71XS3; by sequence model)
- Listeria monocytogenes serovar 1/2a (strain ATCC BAA-679 / EGD-e): argH, Argininosuccinate lyase (Q8Y5H1; by sequence model)
- Listeria welshimeri serovar 6b (strain ATCC 35897 / DSM 20650 / CCUG 15529 / CIP 8149 / NCTC 11857 / SLCC 5334 / V8): argH, Argininosuccinate lyase (A0AKJ8; by sequence model)
- Macaca fascicularis (Crab-eating macaque) (Cynomolgus monkey): ASL, Argininosuccinate lyase (Q60HH3; physiological direction left-to-right and right-to-left; by similarity)
- Macrococcoides caseolyticum (strain JCSC5402) (Macrococcus caseolyticus): argH, Argininosuccinate lyase (B9EAN2; by sequence model)
- Magnetococcus marinus (strain ATCC BAA-1437 / JCM 17883 / MC-1): argH, Argininosuccinate lyase (A0LE33; by sequence model)
- Mannheimia succiniciproducens (strain KCTC 0769BP / MBEL55E): argH, Argininosuccinate lyase (Q65W16; by sequence model)
- Maricaulis maris (strain MCS10) (Caulobacter maris): argH, Argininosuccinate lyase (Q0AM30; by sequence model)
- Maridesulfovibrio salexigens (strain ATCC 14822 / DSM 2638 / NCIMB 8403 / VKM B-1763) (Desulfovibrio salexigens): argH, Argininosuccinate lyase (C6BTR8; by sequence model)
- Mesorhizobium japonicum (strain LMG 29417 / CECT 9101 / MAFF 303099) (Mesorhizobium loti (strain MAFF 303099)): argH2, Argininosuccinate lyase 2 (Q981V0); argH1, Argininosuccinate lyase 1 (Q98G36; by sequence model)
- Methanocaldococcus jannaschii (strain ATCC 43067 / DSM 2661 / JAL-1 / JCM 10045 / NBRC 100440) (Methanococcus jannaschii): argH, Argininosuccinate lyase (Q58201; by sequence model)
- Methanocella arvoryzae (strain DSM 22066 / NBRC 105507 / MRE50): argH, Argininosuccinate lyase (Q0W7A4; by sequence model)
- Methanococcoides burtonii (strain DSM 6242 / NBRC 107633 / OCM 468 / ACE-M): argH, Argininosuccinate lyase (Q12X66; by sequence model)
- Methanococcus aeolicus (strain ATCC BAA-1280 / DSM 17508 / OCM 812 / Nankai-3): argH, Argininosuccinate lyase (A6UW73; by sequence model)
- Methanococcus maripaludis (strain C5 / ATCC BAA-1333): argH, Argininosuccinate lyase (A4G0I4; by sequence model)
- Methanococcus maripaludis (strain C6 / ATCC BAA-1332): argH, Argininosuccinate lyase (A9A8S8; by sequence model)
- Methanococcus maripaludis (strain C7 / ATCC BAA-1331): argH, Argininosuccinate lyase (A6VI01; by sequence model)
- Methanococcus maripaludis (strain DSM 14266 / JCM 13030 / NBRC 101832 / S2 / LL): argH, Argininosuccinate lyase (O74026; by sequence model)
- Methanococcus vannielii (strain ATCC 35089 / DSM 1224 / JCM 13029 / OCM 148 / SB): argH, Argininosuccinate lyase (A6URI4; by sequence model)
- Methanocorpusculum labreanum (strain ATCC 43576 / DSM 4855 / Z): argH, Argininosuccinate lyase (A2SQZ4; by sequence model)
- Methanoculleus marisnigri (strain ATCC 35101 / DSM 1498 / JR1): argH, Argininosuccinate lyase (A3CTT5; by sequence model)
- Methanopyrus kandleri (strain AV19 / DSM 6324 / JCM 9639 / NBRC 100938): argH, Argininosuccinate lyase (Q8TXN9; by sequence model)
- Methanosarcina acetivorans (strain ATCC 35395 / DSM 2834 / JCM 12185 / C2A): argH, Argininosuccinate lyase (Q8TR65; by sequence model)
- Methanosarcina barkeri (strain Fusaro / DSM 804): argH, Argininosuccinate lyase (Q46GJ5; by sequence model)
- Methanosarcina mazei (strain ATCC BAA-159 / DSM 3647 / Goe1 / Go1 / JCM 11833 / OCM 88) (Methanosarcina frisia): argH, Argininosuccinate lyase (Q8PUM6; by sequence model)
- Methanosphaera stadtmanae (strain ATCC 43021 / DSM 3091 / JCM 11832 / MCB-3): argH, Argininosuccinate lyase (Q2NGN7; by sequence model)
- Methanosphaerula palustris (strain ATCC BAA-1556 / DSM 19958 / E1-9c): argH, Argininosuccinate lyase (B8GH19; by sequence model)
- Methanospirillum hungatei JF-1 (strain ATCC 27890 / DSM 864 / NBRC 100397 / JF-1): argH, Argininosuccinate lyase (Q2FR16; by sequence model)
- Methanothermobacter thermautotrophicus (strain ATCC 29096 / DSM 1053 / JCM 10044 / NBRC 100330 / Delta H) (Methanobacterium thermoautotrophicum): argH, Argininosuccinate lyase (O26369; by sequence model)
- Methanothrix thermoacetophila (strain DSM 6194 / JCM 14653 / NBRC 101360 / PT) (Methanosaeta thermophila): argH, Argininosuccinate lyase (A0B6F9; by sequence model)
- Methylibium petroleiphilum (strain ATCC BAA-1232 / LMG 22953 / PM1): argH, Argininosuccinate lyase (A2SET3; by sequence model)
- Methylobacillus flagellatus (strain ATCC 51484 / DSM 6875 / VKM B-1610 / KT): argH, Argininosuccinate lyase (Q1GXA9; by sequence model)
- Methylobacterium nodulans (strain LMG 21967 / CNCM I-2342 / ORS 2060): argH, Argininosuccinate lyase (B8ILR2; by sequence model)
- Methylobacterium radiotolerans (strain ATCC 27329 / DSM 1819 / JCM 2831 / NBRC 15690 / NCIMB 10815 / 0-1): argH, Argininosuccinate lyase (B1M509; by sequence model)
- Methylobacterium sp. (strain 4-46): argH, Argininosuccinate lyase (B0UJ26; by sequence model)
- Methylocella silvestris (strain DSM 15510 / CIP 108128 / LMG 27833 / NCIMB 13906 / BL2): argH, Argininosuccinate lyase (B8EPF2; by sequence model)
- Methylococcus capsulatus (strain ATCC 33009 / NCIMB 11132 / Bath): argH, Argininosuccinate lyase (Q609I6; by sequence model)
- Methylorubrum extorquens (strain CM4 / NCIMB 13688) (Methylobacterium extorquens): argH, Argininosuccinate lyase (B7KW75; by sequence model)
- Methylorubrum extorquens (strain PA1) (Methylobacterium extorquens): argH, Argininosuccinate lyase (A9W714; by sequence model)
- Methylorubrum populi (strain ATCC BAA-705 / NCIMB 13946 / BJ001) (Methylobacterium populi): argH, Argininosuccinate lyase (B1ZKR9; by sequence model)
- Microcystis aeruginosa (strain NIES-843 / IAM M-2473): argH, Argininosuccinate lyase (B0JXI2; by sequence model)
- Moorella thermoacetica (strain ATCC 39073 / JCM 9320): argH, Argininosuccinate lyase (Q2RG68; by sequence model)
- Moritella abyssi: argHA, Bifunctional protein ArgHA (Q9K3D6)
- Moritella profunda: argHA, Bifunctional protein ArgHA (Q9K3D7)
- Mus musculus (Mouse): Asl, Argininosuccinate lyase (Q91YI0; physiological direction left-to-right and right-to-left; by similarity)
- Mycobacterium avium (strain 104): argH, Argininosuccinate lyase (A0QHA7; by sequence model)
- Mycobacterium bovis (strain ATCC BAA-935 / AF2122/97): argH, Argininosuccinate lyase (P0A4Z1; by sequence model)
- Mycobacterium bovis (strain BCG / Pasteur 1173P2): argH, Argininosuccinate lyase (A1KJ76; by sequence model)
- Mycobacterium bovis (strain BCG / Tokyo 172 / ATCC 35737 / TMC 1019): argH, Argininosuccinate lyase (C1ANT2; by sequence model)
- Mycobacterium leprae (strain Br4923): argH, Argininosuccinate lyase (B8ZRK9; by sequence model)
- Mycobacterium leprae (strain TN): argH, Argininosuccinate lyase (Q9CC09; by sequence model)
- Mycobacterium marinum (strain ATCC BAA-535 / M): argH, Argininosuccinate lyase (B2HR33; by sequence model)
- Mycobacterium sp. (strain JLS): argH, Argininosuccinate lyase (A3Q0T2; by sequence model)
- Mycobacterium sp. (strain KMS): argH, Argininosuccinate lyase (A1UH95; by sequence model)
- Mycobacterium sp. (strain MCS): argH, Argininosuccinate lyase (Q1B7R2; by sequence model)
- Mycobacterium tuberculosis (strain ATCC 25177 / H37Ra): argH, Argininosuccinate lyase (A5U316; by sequence model)
- Mycobacterium tuberculosis (strain ATCC 25618 / H37Rv): argH, Argininosuccinate lyase (P9WPY7; by sequence model)
- Mycobacterium tuberculosis (strain CDC 1551 / Oshkosh): argH, Argininosuccinate lyase (P9WPY6; by sequence model)
- Mycobacterium ulcerans (strain Agy99): argH, Argininosuccinate lyase (A0PP80; by sequence model)
- Mycobacteroides abscessus (strain ATCC 19977 / DSM 44196 / CCUG 20993 / CIP 104536 / JCM 13569 / NCTC 13031 / TMC 1543 / L948) (Mycobacterium abscessus): argH, Argininosuccinate lyase (B1MB03; by sequence model)
- Mycolicibacterium gilvum (strain PYR-GCK) (Mycobacterium gilvum (strain PYR-GCK)): argH, Argininosuccinate lyase (A4T9W3; by sequence model)
- Mycolicibacterium paratuberculosis (strain ATCC BAA-968 / K-10) (Mycobacterium paratuberculosis): argH, Argininosuccinate lyase (Q740I3; by sequence model)
- Mycolicibacterium smegmatis (strain ATCC 700084 / mc(2)155) (Mycobacterium smegmatis): argH, Argininosuccinate lyase (A0QYS5; by sequence model)
- Mycolicibacterium vanbaalenii (strain DSM 7251 / JCM 13017 / BCRC 16820 / KCTC 9966 / NRRL B-24157 / PYR-1) (Mycobacterium vanbaalenii): argH, Argininosuccinate lyase (A1TAA5; by sequence model)
- Natranaerobius thermophilus (strain ATCC BAA-1301 / DSM 18059 / JW/NM-WN-LF): argH, Argininosuccinate lyase (B2A8E3; by sequence model)
- Natronomonas pharaonis (strain ATCC 35678 / DSM 2160 / CIP 103997 / JCM 8858 / NBRC 14720 / NCIMB 2260 / Gabara) (Halobacterium pharaonis): argH, Argininosuccinate lyase (Q3IME1; by sequence model)
- Neisseria gonorrhoeae (strain ATCC 700825 / FA 1090): argH, Argininosuccinate lyase (Q5FA15; by sequence model)
- Neisseria meningitidis serogroup A / serotype 4A (strain DSM 15465 / Z2491): argH, Argininosuccinate lyase (Q9JVG7; by sequence model)
- Neisseria meningitidis serogroup B (strain ATCC BAA-335 / MC58): argH, Argininosuccinate lyase (Q9K0G8; by sequence model)
- Neisseria meningitidis serogroup C (strain 053442): argH, Argininosuccinate lyase (A9M2R4; by sequence model)
- Neisseria meningitidis serogroup C / serotype 2a (strain ATCC 700532 / DSM 15464 / FAM18): argH, Argininosuccinate lyase (A1KSP4; by sequence model)
- Nitratidesulfovibrio vulgaris (strain ATCC 29579 / DSM 644 / CCUG 34227 / NCIMB 8303 / VKM B-1760 / Hildenborough) (Desulfovibrio vulgaris): argH, Argininosuccinate lyase (Q72D36; by sequence model)
- Nitratidesulfovibrio vulgaris (strain DP4) (Desulfovibrio vulgaris): argH, Argininosuccinate lyase (A1VEQ1; by sequence model)
- Nitratidesulfovibrio vulgaris (strain DSM 19637 / Miyazaki F) (Desulfovibrio vulgaris): argH, Argininosuccinate lyase (B8DN65; by sequence model)
- Nitratiruptor sp. (strain SB155-2): argH, Argininosuccinate lyase (A6Q2R2; by sequence model)
- Nitrobacter hamburgensis (strain DSM 10229 / NCIMB 13809 / X14): argH, Argininosuccinate lyase (Q1QHU1; by sequence model)
- Nitrobacter winogradskyi (strain ATCC 25391 / DSM 10237 / CIP 104748 / NCIMB 11846 / Nb-255): argH, Argininosuccinate lyase (Q3SUR0; by sequence model)
- Nitrosococcus oceani (strain ATCC 19707 / BCRC 17464 / JCM 30415 / NCIMB 11848 / C-107): argH, Argininosuccinate lyase (Q3JDS2; by sequence model)
- Nitrosomonas europaea (strain ATCC 19718 / CIP 103999 / KCTC 2705 / NBRC 14298): argH, Argininosuccinate lyase (Q82TN0; by sequence model)
- Nitrosomonas eutropha (strain DSM 101675 / C91 / Nm57): argH, Argininosuccinate lyase (Q0AGL1; by sequence model)
- Nitrosopumilus maritimus (strain SCM1): argH, Argininosuccinate lyase (A9A331; by sequence model)
- Nitrosospira multiformis (strain ATCC 25196 / NCIMB 11849 / C 71): argH, Argininosuccinate lyase (Q2Y6K2; by sequence model)
- Nocardia farcinica (strain IFM 10152): argH, Argininosuccinate lyase (Q5YYD2; by sequence model)
- Nocardioides sp. (strain ATCC BAA-499 / JS614): argH, Argininosuccinate lyase (A1SJJ4; by sequence model)
- Novosphingobium aromaticivorans (strain ATCC 700278 / DSM 12444 / CCUG 56034 / CIP 105152 / NBRC 16084 / F199): argH, Argininosuccinate lyase (Q2G4W0; by sequence model)
- Oceanobacillus iheyensis (strain DSM 14371 / CIP 107618 / JCM 11309 / KCTC 3954 / HTE831): argH, Argininosuccinate lyase (Q8ELT9; by sequence model)
- Oleidesulfovibrio alaskensis (strain ATCC BAA-1058 / DSM 17464 / G20) (Desulfovibrio alaskensis): argH, Argininosuccinate lyase (Q30YB9; by sequence model)
- Parabacteroides distasonis (strain ATCC 8503 / DSM 20701 / CIP 104284 / JCM 5825 / NCTC 11152): argH, Argininosuccinate lyase (A6LI67; by sequence model)
- Paraburkholderia phymatum (strain DSM 17167 / CIP 108236 / LMG 21445 / STM815) (Burkholderia phymatum): argH, Argininosuccinate lyase (B2JEP3; by sequence model)
- Paraburkholderia phytofirmans (strain DSM 17436 / LMG 22146 / PsJN) (Burkholderia phytofirmans): argH, Argininosuccinate lyase (B2T1C7; by sequence model)
- Paraburkholderia xenovorans (strain LB400): argH, Argininosuccinate lyase (Q143B9; by sequence model)
- Paracidovorax citrulli (strain AAC00-1) (Acidovorax citrulli): argH, Argininosuccinate lyase (A1TNJ5; by sequence model)
- Paracoccus denitrificans (strain Pd 1222): argH, Argininosuccinate lyase (A1B3M0; by sequence model)
- Paramagnetospirillum magneticum (strain ATCC 700264 / AMB-1) (Magnetospirillum magneticum): argH, Argininosuccinate lyase (Q2VYN2; by sequence model)
- Parasynechococcus marenigrum (strain WH8102): argH, Argininosuccinate lyase (Q7TTY1; by sequence model)
- Parvibaculum lavamentivorans (strain DS-1 / DSM 13023 / NCIMB 13966): argH, Argininosuccinate lyase (A7HTI8; by sequence model)
- Pasteurella multocida (strain Pm70): argH, Argininosuccinate lyase (P57909; by sequence model)
- Pectobacterium atrosepticum (strain SCRI 1043 / ATCC BAA-672) (Erwinia carotovora subsp. atroseptica): argH, Argininosuccinate lyase (Q6DAQ9; by sequence model)
- Pectobacterium carotovorum subsp. carotovorum (strain PC1): argH, Argininosuccinate lyase (C6DI79; by sequence model)
- Pelagibacter ubique (strain HTCC1062): argH, Argininosuccinate lyase (Q4FNK3; by sequence model)
- Pelobacter propionicus (strain DSM 2379 / NBRC 103807 / OttBd1): argH, Argininosuccinate lyase (A1ATU1; by sequence model)
- Pelodictyon phaeoclathratiforme (strain DSM 5477 / BU-1): argH, Argininosuccinate lyase (B4S9T4; by sequence model)
- Pelotomaculum thermopropionicum (strain DSM 13744 / JCM 10971 / SI): argH, Argininosuccinate lyase (A5D4Y2; by sequence model)
- Petrotoga mobilis (strain DSM 10674 / SJ95): argH, Argininosuccinate lyase (A9BIA3; by sequence model)
- Phocaeicola vulgatus (strain ATCC 8482 / DSM 1447 / JCM 5826 / CCUG 4940 / NBRC 14291 / NCTC 11154) (Bacteroides vulgatus): argH, Argininosuccinate lyase (A6KYN9; by sequence model)
- Photorhabdus laumondii subsp. laumondii (strain DSM 15139 / CIP 105565 / TT01) (Photorhabdus luminescens subsp. laumondii): argH, Argininosuccinate lyase (Q7MYD9; by sequence model)
- Polaromonas naphthalenivorans (strain CJ2): argH, Argininosuccinate lyase (A1VRW9; by sequence model)
- Polynucleobacter asymbioticus (strain DSM 18221 / CIP 109841 / QLW-P1DMWA-1) (Polynucleobacter necessarius subsp. asymbioticus): argH, Argininosuccinate lyase (A4SWK9; by sequence model)
- Polynucleobacter necessarius subsp. necessarius (strain STIR1): argH, Argininosuccinate lyase (B1XVG9; by sequence model)
- Prochlorococcus marinus (strain AS9601): argH, Argininosuccinate lyase (A2BND8; by sequence model)
- Prochlorococcus marinus (strain MIT 9211): argH, Argininosuccinate lyase (A9B9L0; by sequence model)
